Organism: Clostridium botulinum (strain 657 / Type Ba4)

Member: Phosphate acyltransferase, gene plsX (CLJ_B2681), UniProt C3L0F4, EC 2.3.1.274
  a fatty acyl-[ACP] + phosphate = an acyl phosphate + holo-[ACP] [RHEA:42292]
  Location: Cytoplasm
  Function: Catalyzes the reversible formation of acyl-phosphate (acyl-PO(4)) from acyl-[acyl-carrier-protein] (acyl-ACP). This enzyme utilizes acyl-ACP as fatty acyl donor, but not acyl-CoA.
  Evidence for the pathway: by sequence model

Pathway: phospholipid metabolism (lipid metabolism) in Clostridium botulinum (strain 657 / Type Ba4).
